References for The Putative Pore-forming Hydrogenosomal Membrane Protein Hmp35 (Hmp35 ) Family (TC 9.B.61)
============================================================

Dyall, S.D., D.C. Lester, R.E. Schneider, M.G. Delgadillo-Correa, E. Plumper, A. Martinez, C.M. Koehler, and P.J. Johnson. (2003). Trichomonas vaginalis Hmp35, a putative pore-forming hydrogenosomal membrane protein, can form a complex in yeast mitochondria. J. Biol. Chem. 278: 30548-30561.
Huynh, C., X. Yuan, D.C. Miguel, R.L. Renberg, O. Protchenko, C.C. Philpott, I. Hamza, and N.W. Andrews. (2012). Heme Uptake by Leishmania amazonensis Is Mediated by the Transmembrane Protein LHR1. PLoS Pathog 8: e1002795.
Rada, P., P. Doležal, P.L. Jedelský, D. Bursac, A.J. Perry, M. Šedinová, K. Smíšková, M. Novotný, N.C. Beltrán, I. Hrdý, T. Lithgow, and J. Tachezy. (2011). The core components of organelle biogenesis and membrane transport in the hydrogenosomes of Trichomonas vaginalis. PLoS One 6: e24428.